Complex: BIM:BCL-2 complex
Organism: Rattus norvegicus
Complex Portal accession: CPX-2035
Also called: BIM:BCL-2; BIM:BCL2; BCL-2:BIM; BCL2:BIM
Assembly: Heterodimer

BH3 domain-containing BIM interacts with and inhibits anti-apoptotic BCL-2.

Gene Ontology: positive regulation of apoptotic process (GO:0043065); BIM-BCL-2 complex (GO:0097141)

Components:
1. Bcl2l11 (Bcl-2-like protein 11, UniProt O88498), 1 copy
2. Bcl2 (Apoptosis regulator Bcl-2, UniProt P49950), 1 copy

Evidence: biological system reconstruction evidence based on orthology evidence used in manual assertion (ECO:0005544)
References: PMID 14634621, PMID 25618543